RNF144A
Type: protein
Organism: Homo sapiens
Identifier: P50876
Protein name: E3 ubiquitin-protein ligase RNF144A

Targets:
RNF144A destabilizes PRKDC by polyubiquitination. PMID 24979766
RNF144A destabilizes PARP1 by ubiquitination. PMID 29212245